pyrene
Xenopus laevis, Comparative Toxicogenomics Database, MeSH C030984

Interactions in context:
- pyrene inhibits the reaction [[6-fluorotestosterone co-treated with Norgestrel] binds to and results in increased activity of AR.L protein] (PMID 33049310)
- pyrene binds to and results in increased activity of ESR1.L protein (PMID 33049310)
- pyrene binds to and results in increased activity of ESR2.L protein (PMID 33049310)
